Category: RNA-mediated gene silencing
Organism: Homo sapiens
Source: UniProt keyword, keyword

Members (60):
1. ADAR, AGO1, AGO2, AGO3, AGO4, AJUBA, ASZ1, CNOT1, CNOT10, CNOT11, CNOT2, CNOT3, CNOT6, CNOT6L, CNOT7, CNOT8, CNOT9, DDX17, DDX4, DHX9, DICER1, DROSHA, EIF4E2, EIF4ENIF1, ERI1, EXD1, FKBP6, FMR1, HENMT1, LIMD1, LIN28A, LIN28B, MAEL, MORC1, MOV10, NCBP1, NCBP2, PIWIL1, PIWIL2, PIWIL3, PIWIL4, PRKRA, RBM4, SNIP1, SPOCD1, SRRT, TARBP2, TDRD1, TDRD12, TDRD9
2. TDRKH, TEX15, TNRC6A, TNRC6B, TNRC6C, TRIM71, TUT4, WTIP, XPO5, ZFP36